RHEA:82719: okaramine A + 2-oxoglutarate + AH2 + O2 = 12-deshydroxyl okaramine E + succinate + A + CO2 + H2O

Left side:
- okaramine A: CHEBI:232464; formula C32H32N4O3, charge 0; SMILES C=CC(C)(C)N1c2ccccc2[C@@]2(O)C[C@H]3C(=O)N4/C=C\C(C)(C)c5[nH]c6ccccc6c5/C=C\4C(=O)N3[C@@H]12
- 2-oxoglutarate [2-oxoglutarate(2−)]: CHEBI:16810; formula C5H4O5, charge -2; SMILES O=C([O-])CCC(=O)C(=O)[O-]
- AH2 [hydrogen donor]: CHEBI:17499; formula H2R, charge 0; SMILES [H]*[H]
- O2 [dioxygen]: CHEBI:15379; formula O2, charge 0; SMILES O=O
Right side:
- 12-deshydroxyl okaramine E: CHEBI:232466; formula C32H32N4O3, charge 0; SMILES CC1C(C)(C)N2c3ccccc3[C@@]3(O)C[C@H]4C(=O)N5/C=C\C(C)(C)c6[nH]c7ccccc7c6/C=C\5C(=O)N4[C@@]123
- succinate [succinate(2−)]: CHEBI:30031; formula C4H4O4, charge -2; SMILES O=C([O-])CCC(=O)[O-]
- A [hydrogen acceptor]: CHEBI:13193; formula R, charge 0; SMILES *
- CO2 [carbon dioxide]: CHEBI:16526; formula CO2, charge 0; SMILES O=C=O
- H2O [water]: CHEBI:15377; formula H2O, charge 0; SMILES O
Reaction SMILES (left to right): C=CC(C)(C)N1C2=C(C=CC=C2)[C@@]2(O)C[C@H]3C(=O)N4/C=C\C(C)(C)C5=C(/C=C\4C(=O)N3[C@@H]12)C1=C(C=CC=C1)N5.O=C([O-])CCC(=O)C(=O)[O-].[H]*[H].O=O>>CC1C(C)(C)N2C3=C(C=CC=C3)[C@@]3(O)C[C@H]4C(=O)N5/C=C\C(C)(C)C6=C(/C=C\5C(=O)N4[C@@]123)C1=C(C=CC=C1)N6.O=C([O-])CCC(=O)[O-].*.O=C=O.[H]O[H]
Status: approved, chemically balanced.

Enzymes curated in Swiss-Prot (1 proteins, 1 organisms):
- Penicillium ochrochloron: okaE, Iron/alpha-ketoglutarate-dependent dioxygenase okaE (A0A2Z5U507; physiological direction left-to-right; experimental; PMID:28631282)

Literature: PMID:28631282
